Curated chemical-gene interactions, Comparative Toxicogenomics Database
Organism: Homo sapiens

The compound results in decreased phosphorylation of protein:
- EIF4EBP1, MTOR, RPS6KB1 (PMID 30578841)

Interactions in context:
- the compound inhibits the reaction [manganese chloride promotes the reaction [BCL2 protein binds to BECN1 protein]] (PMID 30578841)
- the compound affects the reaction [manganese chloride affects the reaction [HMGB1 protein binds to BECN1 protein]] (PMID 30578841)
- the compound promotes the reaction [manganese chloride results in decreased phosphorylation of EIF4EBP1 protein] (PMID 30578841)
- the compound inhibits the reaction [manganese chloride promotes the reaction [HMGB1 protein binds to SNCA protein]] (PMID 30578841)
- the compound promotes the reaction [manganese chloride results in decreased phosphorylation of MTOR protein] (PMID 30578841)
- the compound promotes the reaction [manganese chloride results in decreased phosphorylation of RPS6KB1 protein] (PMID 30578841)
- the compound affects the reaction [manganese chloride affects the expression of SQSTM1 protein] (PMID 30578841)

Effects on cell and tissue processes:
- the compound inhibits the reaction [manganese chloride results in increased apoptotic process], in Neurons, Cell Line, Tumor (PMID 30578841)
- the compound affects the reaction [manganese chloride affects autophagosome assembly], in Neurons, Cell Line, Tumor (PMID 30578841)

Compound: corynoxine B (MeSH C000600670)
